# The Protein Nanopore (ProNP) Family (TC 1.D.51)

Transporter Classification Database family. Class 1: Channels/Pores; subclass 1.D: Non-Ribosomally Synthesized Channels.

Despite its successes to probe the chemical reactions and dynamics of macromolecules on sub-millisecond time and nanometer length scales, a major impasse faced by nanopore technology is the need to cheaply and controllably modulate macromolecular capture and trafficking across the nanopore. Asandei et al. 2015 demonstrated that tunable charge separation, engineered at the both ends of a macromolecule, modulates the dynamics of macromolecule capture and traffic through a nanometer-sized pore. They employed a 36 amino acid long peptide containing at its N- and C-termini uniform patches of glutamic acids and arginines, flanking a central segment of asparagines, and studied (1) its capture by the alpha-hemolysin (alpha-HL) and (2) the mean residence time inside the pore, in the presence of a pH gradient across the protein. They proposed a solution to effectively control the dynamics of peptide interactions with the nanopore, with both association and dissociation reaction rates of peptide-α-HL interactions spanning orders of magnitude depending upon solution acidity on the peptide-addition side as well as the transmembrane electric potential (Asandei et al. 2015).

Protein-polymer conjugates, obtained by grafting from the surface of proteins, have been used to generate nanopores. One such protein is the ferric hydroxamate uptake protein component A (FhuA; a beta-barrel transmembrane protein of Escherichia coli). As the lysine residues of naturally occurring FhuA are distributed over the whole protein, FhuA was reengineered to have up to 11 lysines, distributed symmetrically in a rim on the membrane exposed side (outside) of the protein channel, above the hydrophobic region (Charan et al. 2016). Reengineering FhuA ensures a polymer growth only on the outside of the beta-barrel and prevents blockage of the channel as a result of polymerization. A water-soluble initiator for controlled radical polymerization (CRP) was consecutively linked to the lysine residues of FhuA. Such conjugates combine the specific functions of the transmembrane proteins, like maintaining membrane potential gradients or translocation of substrates, with the unique properties of synthetic polymers such as temperature and pH stimuli handles. These conjugates serve as functional nanosized building blocks for applications in targeted drug delivery, self-assembly systems, functional membranes and transmembrane protein gated nanoreactors.

Fragaceatoxin C (FraC), an α-helical pore-forming toxin from an actinoporin protein family, can be reconstituted in sphingomyelin-free standard planar lipid bilayers. Wloka et al. 2016 engineered FraC for DNA analysis and show that the funnel-shaped geometry allows tight wrapping around single-stranded DNA (ssDNA), resolving between homopolymeric C, T, and A polynucleotide stretches. Despite the 1.2 nm internal constriction of FraC, double-stranded DNA (dsDNA) can translocate through the nanopore at high applied potentials, presumably through the deformation of the α-helical transmembrane region of the pore. Therefore, FraC nanopores may be useful for DNA sequencing and dsDNA analysis.

Proteins are the most versatile sources of nanopores, based on the ability to engineer them with sub-nanometer precision (Ayub and Bayley 2016). Novel pores include unnatural amino acid mutagenesis and the application of selection techniques. The diversity of structures has been increased through the development of helix- based pores as well as beta barrels. There are also truncated pores, which pierce bilayers through lipid rearrangement, and hybrid pores, which do away with bilayers altogether. Pore dimers, which span two lipid bilayers, have been constructed, and pores based on DNA nanostructures are gaining in importance. While nanopore DNA sequencing has received much attention, protein pores have a wider range of potential applications, requiring specifications that will require engineering efforts to continue for years to come (Ayub and Bayley 2016). Natural receptors in biomembranes can be used for designing biosensing methods (Sugawara 2017). Protein nanopores have been used for a variety of sensing applications (Zhang et al. 2022).

Monitoring current flow through a single nanopore has proven to be a powerful technique. Transmembrane proteins, such as α-hemolysin, provide attractive platforms for nanopore sensing applications due to their precise structures. However, many nanopore applications require the introduction of functional groups to tune selectivity. Borsley and Cockroft 2017 demonstrated the in situ synthetic modification of a wild-type α-hemolysin nanopore embedded in a membrane. They showed that reversible dynamic covalent iminoboronate formation and the resulting changes in the ion current flowing through an individual nanopore can be used to map the reactive behavior of lysine residues within the nanopore channel. Modification of lysine residues located outside the nanopore channel was found not to affect the stability or utility of the nanopore. Protein ligand-induced amplification in the 1/f noise of a protein-selective nanopore has been reported (Sun et al. 2020). Structural determinants of chirally selective transport of amino acids through the alpha-hemolysin protein nanopores of free-standing planar lipid membranes has been characterized (Lee et al. 2024).

There is a pressing need for the creation of nanopores equipped with relatively large functional groups for the sampling of biomolecular events on their extramembranous side. Larimi et al. 2021 designed, produced, and analyzed protein nanopores encompassing a robust truncation of a monomeric beta-barrel membrane protein. An exogenous stably folded protein was anchored within the aqueous phase via a flexible peptide tether of varying length. They examined the pore-forming properties of these modular protein nanopores using protein engineering and single- molecule electrophysiology. This revealed distinctions in the nanopore conductance and current fluctuations that arose from tethering the exogenous protein to either the N-terminus or the C-terminus. These nanopores insert into a planar lipid membrane with one specific conductance among a set of three substate conductance values. The occurrence probabilities of these insertion substates depend on the length of the peptide tether, the orientation of the exogenous protein with respect to the nanopore opening, and the molecular mass of tethered protein (Larimi et al. 2021).

Filtration through membranes with nanopores is typically associated with high transmembrane pressures and high energy consumption. This problem can be addressed by reducing the respective membrane thickness. Schwieters et al. 2021 described a simple procedure for the preparation of ultrathin membranes based on protein nanopores, which exhibit excellent water permeance, two orders of magnitude superior to comparable, industrially applied membranes. Incorporation of either closed or open protein nanopores allowed tailoring the membrane's ion permeability. To form such membranes, the transmembrane protein, ferric hydroxamate uptake protein component A (FhuA), or its open-pore variant were assembled at the air-water interface of a Langmuir trough, compressed to a dense film, crosslinked by glutaraldehyde, and transferred to various support materials (Schwieters et al. 2021).

A general approach to the design of transmembrane beta-barrel (TMB) pores with different diameters and pore geometries has been presented (Berhanu et al. 2023). NMR and crystallographic characterization showed that the designs are stably folded with structures close to the design models. The authors reported the first examples of de novo designed TMBs with 10, 12 and 14 stranded beta-barrels. The designs have distinct conductances that correlate with their pore diameter, ranging from 110 pS (~0.5 nm pore diameter) to 430 pS (~1.1 nm pore diameter), and can be converted into sensitive small-molecule sensors with high signal to noise ratios. The capability to generate on demand β-barrel pores of defined geometry opens up fundamentally new opportunities for custom engineering of sequencing and sensing technologies (Berhanu et al. 2023).